Curated chemical-gene interactions, Comparative Toxicogenomics Database (part 5 of 7)
Organism: Homo sapiens

- [the compound co-treated with Ozone] results in increased expression of OGG1 mRNA (PMID 32699268)
- [the compound co-treated with Ozone] results in decreased expression of and results in increased oxidation of OPA1 mRNA (PMID 32699268)
- [the compound co-treated with Ozone] results in increased oxidation of OS9 mRNA (PMID 32699268)
- [the compound co-treated with Ozone] results in decreased expression of OSBPL2 mRNA (PMID 32699268)
- [the compound co-treated with Ozone] results in increased expression of OSBPL3 mRNA (PMID 32699268)
- [the compound co-treated with Ozone] results in increased oxidation of OSBPL5 mRNA (PMID 32699268)
- [the compound co-treated with Ozone] results in increased oxidation of OSBPL8 mRNA (PMID 32699268)
- [the compound co-treated with Ozone] results in increased expression of OSBPL9 mRNA (PMID 32699268)
- [the compound co-treated with Ozone] results in decreased expression of OSGIN2 mRNA (PMID 32699268)
- [the compound co-treated with Ozone] results in decreased expression of OTUD3 mRNA (PMID 32699268)
- [the compound co-treated with Ozone] results in increased oxidation of OXA1L mRNA (PMID 32699268)
- [the compound co-treated with Ozone] results in increased oxidation of OXCT1 mRNA (PMID 32699268)
- [the compound co-treated with Ozone] results in increased oxidation of PABPC1 mRNA (PMID 32699268)
- [the compound co-treated with Ozone] results in increased expression of and results in increased oxidation of PACSIN2 mRNA (PMID 32699268)
- [the compound co-treated with Ozone] results in increased oxidation of PAFAH1B2 mRNA (PMID 32699268)
- [the compound co-treated with Ozone] results in increased oxidation of PAICS mRNA (PMID 32699268)
- [the compound co-treated with Ozone] results in increased oxidation of PAK4 mRNA (PMID 32699268)
- [the compound co-treated with Ozone] results in decreased expression of PALM2AKAP2 mRNA (PMID 32699268)
- [the compound co-treated with Ozone] results in increased oxidation of PAM mRNA (PMID 32699268)
- [the compound co-treated with Ozone] results in increased expression of PAN2 mRNA (PMID 32699268)
- [the compound co-treated with Ozone] results in decreased expression of PANK3 mRNA (PMID 32699268)
- [the compound co-treated with Ozone] results in increased oxidation of PAPOLA mRNA (PMID 32699268)
- [the compound co-treated with Ozone] results in increased oxidation of PAPSS1 mRNA (PMID 32699268)
- [the compound co-treated with Ozone] results in decreased expression of PARD6B mRNA (PMID 32699268)
- [the compound co-treated with Ozone] results in increased oxidation of PARP1 mRNA (PMID 32699268)
- [the compound co-treated with Ozone] results in decreased expression of PARP6 mRNA (PMID 32699268)
- [the compound co-treated with Ozone] results in increased oxidation of PATJ mRNA (PMID 32699268)
- [the compound co-treated with Ozone] results in increased oxidation of PAWR mRNA (PMID 32699268)
- [the compound co-treated with Ozone] results in increased oxidation of PBXIP1 mRNA (PMID 32699268)
- [the compound co-treated with Ozone] results in increased expression of PC mRNA (PMID 32699268)
- [the compound co-treated with Ozone] results in increased expression of PCBP4 mRNA (PMID 32699268)
- [the compound co-treated with Ozone] results in increased oxidation of PCCA mRNA (PMID 32699268)
- [the compound co-treated with Ozone] results in increased oxidation of PCCB mRNA (PMID 32699268)
- [the compound co-treated with Ozone] results in increased expression of PCDH18 mRNA (PMID 32699268)
- [the compound co-treated with Ozone] results in decreased expression of PCF11 mRNA (PMID 32699268)
- [the compound co-treated with Ozone] results in increased oxidation of PCNT mRNA (PMID 32699268)
- [the compound co-treated with Ozone] results in increased oxidation of PCYOX1L mRNA (PMID 32699268)
- [the compound co-treated with Ozone] results in increased expression of PDCD6IP mRNA (PMID 32699268)
- [the compound co-treated with Ozone] results in increased oxidation of PDE4D mRNA (PMID 32699268)
- [the compound co-treated with Ozone] results in decreased expression of PDE8A mRNA (PMID 32699268)
- [the compound co-treated with Ozone] results in increased oxidation of PDK2 mRNA (PMID 32699268)
- [the compound co-treated with Ozone] results in increased expression of PDK3 mRNA (PMID 32699268)
- [the compound co-treated with Ozone] affects the expression of PDLIM2 mRNA (PMID 32699268)
- [the compound co-treated with Ozone] results in increased oxidation of PDLIM5 mRNA (PMID 32699268)
- [the compound co-treated with Ozone] results in increased oxidation of PDPK1 mRNA (PMID 32699268)
- [the compound co-treated with Ozone] results in decreased expression of PDPR mRNA (PMID 32699268)
- [the compound co-treated with Ozone] results in increased oxidation of PDXDC1 mRNA (PMID 32699268)
- [the compound co-treated with Ozone] results in decreased expression of PEAR1 mRNA (PMID 32699268)
- [the compound co-treated with Ozone] results in increased oxidation of PEG10 mRNA (PMID 32699268)
- [the compound co-treated with Ozone] results in increased expression of PEG13 mRNA (PMID 32699268)
- [the compound co-treated with Ozone] results in increased oxidation of PEPD mRNA (PMID 32699268)
- [the compound co-treated with Ozone] results in increased oxidation of PEX1 mRNA (PMID 32699268)
- [the compound co-treated with Ozone] results in decreased expression of PEX26 mRNA (PMID 32699268)
- [the compound co-treated with Ozone] results in increased oxidation of PFDN1 mRNA (PMID 32699268)
- [the compound co-treated with Ozone] results in decreased expression of PFKFB3 mRNA (PMID 32699268)
- [the compound co-treated with Ozone] results in increased oxidation of PFKM mRNA (PMID 32699268)
- [the compound co-treated with Ozone] results in increased oxidation of PGAP3 mRNA (PMID 32699268)
- [the compound co-treated with Ozone] results in increased oxidation of PHB2 mRNA (PMID 32699268)
- [the compound co-treated with Ozone] results in decreased expression of and results in increased oxidation of PHF11 mRNA (PMID 32699268)
- [the compound co-treated with Ozone] results in decreased expression of PHF14 mRNA (PMID 32699268)
- [the compound co-treated with Ozone] results in increased oxidation of PHF19 mRNA (PMID 32699268)
- [the compound co-treated with Ozone] results in increased oxidation of PHGDH mRNA (PMID 32699268)
- [the compound co-treated with Ozone] results in decreased expression of PHKA1 mRNA (PMID 32699268)
- [the compound co-treated with Ozone] results in increased expression of PHLDB1 mRNA (PMID 32699268)
- [the compound co-treated with Ozone] affects the expression of and affects the oxidation of PHRF1 mRNA (PMID 32699268)
- [the compound co-treated with Ozone] results in increased oxidation of PIAS3 mRNA (PMID 32699268)
- [the compound co-treated with Ozone] results in increased oxidation of PIGC mRNA (PMID 32699268)
- [the compound co-treated with Ozone] results in decreased expression of and results in increased oxidation of PIGN mRNA (PMID 32699268)
- [the compound co-treated with Ozone] results in increased expression of PIGU mRNA (PMID 32699268)
- [the compound co-treated with Ozone] results in increased oxidation of PIK3R2 mRNA (PMID 32699268)
- [the compound co-treated with Ozone] results in increased expression of PILRB mRNA (PMID 32699268)
- [the compound co-treated with Ozone] results in increased oxidation of PIMREG mRNA (PMID 32699268)
- [the compound co-treated with Ozone] results in increased oxidation of PIN1 mRNA (PMID 32699268)
- [the compound co-treated with Ozone] results in increased oxidation of PIR mRNA (PMID 32699268)
- [the compound co-treated with Ozone] results in increased oxidation of PITPNB mRNA (PMID 32699268)
- [the compound co-treated with Ozone] results in increased expression of PITPNM1 mRNA (PMID 32699268)
- [the compound co-treated with Ozone] results in increased oxidation of PKD2 mRNA (PMID 32699268)
- [the compound co-treated with Ozone] results in increased expression of PKM mRNA (PMID 32699268)
- [the compound co-treated with Ozone] results in increased expression of PKP4 mRNA (PMID 32699268)
- [the compound co-treated with Ozone] results in increased oxidation of PLCB3 mRNA (PMID 32699268)
- [the compound co-treated with Ozone] results in decreased expression of PLEC mRNA (PMID 32699268)
- [the compound co-treated with Ozone] results in increased expression of PLEKHG4 mRNA (PMID 32699268)
- [the compound co-treated with Ozone] results in decreased expression of and results in increased oxidation of PLEKHG5 mRNA (PMID 32699268)
- [the compound co-treated with Ozone] results in increased oxidation of PLEKHJ1 mRNA (PMID 32699268)
- [the compound co-treated with Ozone] results in increased oxidation of PLIN3 mRNA (PMID 32699268)
- [the compound co-treated with Ozone] results in increased oxidation of PLK1 mRNA (PMID 32699268)
- [the compound co-treated with Ozone] results in increased oxidation of PLS1 mRNA (PMID 32699268)
- [the compound co-treated with Ozone] results in increased oxidation of PLXNB2 mRNA (PMID 32699268)
- [the compound co-treated with Ozone] results in decreased expression of PMAIP1 mRNA (PMID 32699268)
- [the compound co-treated with Ozone] results in increased oxidation of PML mRNA (PMID 32699268)
- [the compound co-treated with Ozone] results in increased expression of PMS1 mRNA (PMID 32699268)
- [the compound co-treated with Ozone] results in increased oxidation of PMS2 mRNA (PMID 32699268)
- [the compound co-treated with Ozone] results in increased oxidation of PNO1 mRNA (PMID 32699268)
- [the compound co-treated with Ozone] results in decreased expression of PNP mRNA (PMID 32699268)
- [the compound co-treated with Ozone] results in increased expression of POGZ mRNA (PMID 32699268)
- [the compound co-treated with Ozone] results in increased expression of and results in increased oxidation of POLE mRNA (PMID 32699268)
- [the compound co-treated with Ozone] results in increased oxidation of POLG mRNA (PMID 32699268)
- [the compound co-treated with Ozone] results in increased oxidation of POLL mRNA (PMID 32699268)
- [the compound co-treated with Ozone] results in decreased expression of POLM mRNA (PMID 32699268)
- [the compound co-treated with Ozone] results in increased oxidation of POLR1D mRNA (PMID 32699268)
- [the compound co-treated with Ozone] results in increased oxidation of POLR3E mRNA (PMID 32699268)
- [the compound co-treated with Ozone] affects the expression of POLR3H mRNA (PMID 32699268)
- [the compound co-treated with Ozone] results in increased oxidation of POLRMT mRNA (PMID 32699268)
- [the compound co-treated with Ozone] results in decreased expression of POMK mRNA (PMID 32699268)
- [the compound co-treated with Ozone] results in decreased expression of and results in increased oxidation of POMT1 mRNA (PMID 32699268)
- [the compound co-treated with Ozone] results in increased oxidation of POP1 mRNA (PMID 32699268)
- [the compound co-treated with Ozone] results in increased oxidation of POR mRNA (PMID 32699268)
- [the compound co-treated with Ozone] results in decreased expression of and results in increased oxidation of POU2F1 mRNA (PMID 32699268)
- [the compound co-treated with Ozone] results in decreased expression of and results in increased oxidation of PPARG mRNA (PMID 32699268)
- [the compound co-treated with Ozone] results in increased oxidation of PPFIA1 mRNA (PMID 32699268)
- [the compound co-treated with Ozone] results in decreased expression of PPFIBP1 mRNA (PMID 32699268)
- [the compound co-treated with Ozone] results in increased oxidation of PPHLN1 mRNA (PMID 32699268)
- [the compound co-treated with Ozone] results in increased oxidation of PPIL1 mRNA (PMID 32699268)
- [the compound co-treated with Ozone] results in increased expression of PPIL2 mRNA (PMID 32699268)
- [the compound co-treated with Ozone] results in decreased expression of and results in increased oxidation of PPIP5K1 mRNA (PMID 32699268)
- [the compound co-treated with Ozone] results in increased oxidation of PPL mRNA (PMID 32699268)
- [the compound co-treated with Ozone] results in increased oxidation of PPM1B mRNA (PMID 32699268)
- [the compound co-treated with Ozone] results in increased oxidation of PPP1R16A mRNA (PMID 32699268)
- [the compound co-treated with Ozone] results in increased expression of PPP1R9A mRNA (PMID 32699268)
- [the compound co-treated with Ozone] results in increased oxidation of PPP3CA mRNA (PMID 32699268)
- [the compound co-treated with Ozone] results in increased expression of PPP4C mRNA (PMID 32699268)
- [the compound co-treated with Ozone] results in increased oxidation of PPP4R1 mRNA (PMID 32699268)
- [the compound co-treated with Ozone] results in increased oxidation of PPP4R3B mRNA (PMID 32699268)
- [the compound co-treated with Ozone] results in increased oxidation of PPP6R1 mRNA (PMID 32699268)
- [the compound co-treated with Ozone] results in increased oxidation of PPP6R3 mRNA (PMID 32699268)
- [the compound co-treated with Ozone] results in decreased expression of and results in increased oxidation of PPT1 mRNA (PMID 32699268)
- [the compound co-treated with Ozone] results in increased expression of PRDM15 mRNA (PMID 32699268)
- [the compound co-treated with Ozone] results in increased expression of PRDM2 mRNA (PMID 32699268)
- [the compound co-treated with Ozone] results in increased expression of PREB mRNA (PMID 32699268)
- [the compound co-treated with Ozone] results in increased expression of PREPL mRNA (PMID 32699268)
- [the compound co-treated with Ozone] results in decreased expression of PRICKLE1 mRNA (PMID 32699268)
- [the compound co-treated with Ozone] results in increased oxidation of PRKAB1 mRNA (PMID 32699268)
- [the compound co-treated with Ozone] results in increased expression of PRKAG1 mRNA (PMID 32699268)
- [the compound co-treated with Ozone] results in decreased expression of and results in increased oxidation of PRKAR1A mRNA (PMID 32699268)
- [the compound co-treated with Ozone] results in increased oxidation of PRKAR2A mRNA (PMID 32699268)
- [the compound co-treated with Ozone] results in increased expression of PRKCSH mRNA (PMID 32699268)
- [the compound co-treated with Ozone] results in increased oxidation of PRKDC mRNA (PMID 32699268)
- [the compound co-treated with Ozone] results in increased oxidation of PRMT5 mRNA (PMID 32699268)
- [the compound co-treated with Ozone] results in increased oxidation of PROCR mRNA (PMID 32699268)
- [the compound co-treated with Ozone] results in increased oxidation of PRORP mRNA (PMID 32699268)
- [the compound co-treated with Ozone] results in increased oxidation of PROS1 mRNA (PMID 32699268)
- [the compound co-treated with Ozone] results in increased expression of PROSER2 mRNA (PMID 32699268)
- [the compound co-treated with Ozone] results in increased oxidation of PRPF39 mRNA (PMID 32699268)
- [the compound co-treated with Ozone] results in increased oxidation of PRPS2 mRNA (PMID 32699268)
- [the compound co-treated with Ozone] results in increased oxidation of PRPSAP1 mRNA (PMID 32699268)
- [the compound co-treated with Ozone] results in decreased expression of and results in increased oxidation of PRR13 mRNA (PMID 32699268)
- [the compound co-treated with Ozone] results in increased expression of and results in increased oxidation of PRR5L mRNA (PMID 32699268)
- [the compound co-treated with Ozone] results in increased oxidation of PRRC2C mRNA (PMID 32699268)
- [the compound co-treated with Ozone] results in increased oxidation of PRXL2A mRNA (PMID 32699268)
- [the compound co-treated with Ozone] results in decreased expression of and results in increased oxidation of PRXL2B mRNA (PMID 32699268)
- [the compound co-treated with Ozone] results in increased oxidation of PSMA3 mRNA (PMID 32699268)
- [the compound co-treated with Ozone] results in increased oxidation of PSMA5 mRNA (PMID 32699268)
- [the compound co-treated with Ozone] results in increased expression of PSMA7 mRNA (PMID 32699268)
- [the compound co-treated with Ozone] results in increased oxidation of PSMC6 mRNA (PMID 32699268)
- [the compound co-treated with Ozone] results in increased oxidation of PSMD1 mRNA (PMID 32699268)
- [the compound co-treated with Ozone] results in decreased expression of PSMD11 mRNA (PMID 32699268)
- [the compound co-treated with Ozone] results in increased expression of PSMD7 mRNA (PMID 32699268)
- [the compound co-treated with Ozone] results in increased oxidation of PSME1 mRNA (PMID 32699268)
- [the compound co-treated with Ozone] results in increased expression of PTAFR mRNA (PMID 32699268)
- [the compound co-treated with Ozone] results in increased oxidation of PTGS1 mRNA (PMID 32699268)
- [the compound co-treated with Ozone] results in increased expression of PTHLH mRNA (PMID 32699268)
- [the compound co-treated with Ozone] results in increased oxidation of PTPA mRNA (PMID 32699268)
- [the compound co-treated with Ozone] results in decreased expression of PTPRA mRNA (PMID 32699268)
- [the compound co-treated with Ozone] results in increased oxidation of PTPRF mRNA (PMID 32699268)
- [the compound co-treated with Ozone] results in decreased expression of and results in increased oxidation of PTPRK mRNA (PMID 32699268)
- [the compound co-treated with Ozone] results in decreased expression of PTPRU mRNA (PMID 32699268)
- [the compound co-treated with Ozone] results in increased oxidation of PUF60 mRNA (PMID 32699268)
- [the compound co-treated with Ozone] results in increased oxidation of PUS1 mRNA (PMID 32699268)
- [the compound co-treated with Ozone] results in increased oxidation of PUS3 mRNA (PMID 32699268)
- [the compound co-treated with Ozone] results in increased oxidation of PWWP3A mRNA (PMID 32699268)
- [the compound co-treated with Ozone] results in increased oxidation of PXN mRNA (PMID 32699268)
- [the compound co-treated with Ozone] results in increased oxidation of PYCR2 mRNA (PMID 32699268)
- [the compound co-treated with Ozone] results in increased oxidation of PYGO2 mRNA (PMID 32699268)
- [the compound co-treated with Ozone] results in increased oxidation of PYROXD1 mRNA (PMID 32699268)
- [the compound co-treated with Ozone] results in increased expression of and results in increased oxidation of QARS1 mRNA (PMID 32699268)
- [the compound co-treated with Ozone] results in increased expression of R3HDM2 mRNA (PMID 32699268)
- [the compound co-treated with Ozone] results in increased oxidation of RAB34 mRNA (PMID 32699268)
- [the compound co-treated with Ozone] affects the expression of RAB43 mRNA (PMID 32699268)
- [the compound co-treated with Ozone] results in increased oxidation of RAB5C mRNA (PMID 32699268)
- [the compound co-treated with Ozone] results in increased expression of RABEP2 mRNA (PMID 32699268)
- [the compound co-treated with Ozone] results in increased oxidation of RABGGTA mRNA (PMID 32699268)
- [the compound co-treated with Ozone] results in increased oxidation of RAC2 mRNA (PMID 32699268)
- [the compound co-treated with Ozone] results in increased oxidation of RACGAP1 mRNA (PMID 32699268)
- [the compound co-treated with Ozone] results in decreased expression of and results in increased oxidation of RAD17 mRNA (PMID 32699268)
- [the compound co-treated with Ozone] results in increased oxidation of RAD23A mRNA (PMID 32699268)
- [the compound co-treated with Ozone] results in decreased expression of and results in increased oxidation of RAD50 mRNA (PMID 32699268)
- [the compound co-treated with Ozone] results in increased oxidation of RAD54B mRNA (PMID 32699268)
- [the compound co-treated with Ozone] results in increased expression of RALGDS mRNA (PMID 32699268)
- [the compound co-treated with Ozone] results in increased oxidation of RANBP3 mRNA (PMID 32699268)
- [the compound co-treated with Ozone] results in increased oxidation of RAP1B mRNA (PMID 32699268)
- [the compound co-treated with Ozone] results in decreased expression of and results in increased oxidation of RAP1GDS1 mRNA (PMID 32699268)
- [the compound co-treated with Ozone] results in increased oxidation of RAPGEF6 mRNA (PMID 32699268)
- [the compound co-treated with Ozone] results in increased expression of RAVER2 mRNA (PMID 32699268)
- [the compound co-treated with Ozone] results in increased oxidation of RB1 mRNA (PMID 32699268)
- [the compound co-treated with Ozone] results in increased expression of RBFOX2 mRNA (PMID 32699268)
- [the compound co-treated with Ozone] results in increased expression of RBM14 mRNA (PMID 32699268)
- [the compound co-treated with Ozone] results in increased oxidation of RBM15 mRNA (PMID 32699268)
- [the compound co-treated with Ozone] results in increased oxidation of RBM22 mRNA (PMID 32699268)
- [the compound co-treated with Ozone] results in increased oxidation of RBM39 mRNA (PMID 32699268)
- [the compound co-treated with Ozone] results in increased oxidation of RBM42 mRNA (PMID 32699268)
- [the compound co-treated with Ozone] results in increased oxidation of RBM47 mRNA (PMID 32699268)
- [the compound co-treated with Ozone] results in increased oxidation of RCC1 mRNA (PMID 32699268)
- [the compound co-treated with Ozone] results in increased oxidation of RCOR3 mRNA (PMID 32699268)
- [the compound co-treated with Ozone] results in increased expression of and results in increased oxidation of RDX mRNA (PMID 32699268)
- [the compound co-treated with Ozone] results in increased oxidation of REEP2 mRNA (PMID 32699268)
- [the compound co-treated with Ozone] results in decreased expression of REPIN1 mRNA (PMID 32699268)
- [the compound co-treated with Ozone] results in increased expression of RERE mRNA (PMID 32699268)
- [the compound co-treated with Ozone] results in increased oxidation of RETSAT mRNA (PMID 32699268)
- [the compound co-treated with Ozone] results in increased expression of REXO2 mRNA (PMID 32699268)
- [the compound co-treated with Ozone] results in increased oxidation of REXO4 mRNA (PMID 32699268)
- [the compound co-treated with Ozone] results in increased expression of REXO5 mRNA (PMID 32699268)
- [the compound co-treated with Ozone] results in increased expression of RGS12 mRNA (PMID 32699268)
- [the compound co-treated with Ozone] results in increased oxidation of RHBDD2 mRNA (PMID 32699268)
- [the compound co-treated with Ozone] results in increased oxidation of RHOBTB1 mRNA (PMID 32699268)
- [the compound co-treated with Ozone] results in increased oxidation of RHOC mRNA (PMID 32699268)
- [the compound co-treated with Ozone] results in increased expression of RHOT2 mRNA (PMID 32699268)
- [the compound co-treated with Ozone] results in increased oxidation of RIC8B mRNA (PMID 32699268)
- [the compound co-treated with Ozone] results in decreased expression of RIF1 mRNA (PMID 32699268)
- [the compound co-treated with Ozone] results in increased expression of RIMKLB mRNA (PMID 32699268)
- [the compound co-treated with Ozone] results in increased oxidation of RIOK1 mRNA (PMID 32699268)
- [the compound co-treated with Ozone] results in increased expression of RMP64 mRNA (PMID 32699268)
- [the compound co-treated with Ozone] affects the expression of RNASEH2B mRNA (PMID 32699268)
- [the compound co-treated with Ozone] results in increased expression of RNASEH2C mRNA (PMID 32699268)
- [the compound co-treated with Ozone] results in increased oxidation of RNASEL mRNA (PMID 32699268)
- [the compound co-treated with Ozone] results in increased oxidation of RNF10 mRNA (PMID 32699268)
- [the compound co-treated with Ozone] results in decreased expression of RNF103 mRNA (PMID 32699268)
- [the compound co-treated with Ozone] results in increased oxidation of RNF123 mRNA (PMID 32699268)
- [the compound co-treated with Ozone] results in increased expression of RNF13 mRNA (PMID 32699268)
- [the compound co-treated with Ozone] results in increased oxidation of RNF31 mRNA (PMID 32699268)
- [the compound co-treated with Ozone] results in increased expression of RNF4 mRNA (PMID 32699268)
- [the compound co-treated with Ozone] results in decreased expression of RNMT mRNA (PMID 32699268)
- [the compound co-treated with Ozone] results in increased oxidation of RNPEP mRNA (PMID 32699268)
- [the compound co-treated with Ozone] results in decreased expression of RO60 mRNA (PMID 32699268)
- [the compound co-treated with Ozone] affects the expression of RPAP1 mRNA (PMID 32699268)
- [the compound co-treated with Ozone] results in increased expression of RPGRIP1L mRNA (PMID 32699268)
- [the compound co-treated with Ozone] results in increased expression of and results in increased oxidation of RPL10 mRNA (PMID 32699268)
- [the compound co-treated with Ozone] results in increased expression of RPL10A mRNA (PMID 32699268)
- [the compound co-treated with Ozone] results in increased expression of RPL11 mRNA (PMID 32699268)
- [the compound co-treated with Ozone] results in increased oxidation of RPL13 mRNA (PMID 32699268)
- [the compound co-treated with Ozone] results in increased oxidation of RPL15 mRNA (PMID 32699268)
- [the compound co-treated with Ozone] results in increased oxidation of RPL17 mRNA (PMID 32699268)
- [the compound co-treated with Ozone] results in increased expression of RPL17-C18ORF32 mRNA (PMID 32699268)
- [the compound co-treated with Ozone] results in increased oxidation of RPL18 mRNA (PMID 32699268)
- [the compound co-treated with Ozone] results in increased expression of RPL27A mRNA (PMID 32699268)
- [the compound co-treated with Ozone] results in increased oxidation of RPL29 mRNA (PMID 32699268)
- [the compound co-treated with Ozone] results in increased expression of RPL36A mRNA (PMID 32699268)
- [the compound co-treated with Ozone] results in increased oxidation of RPL6 mRNA (PMID 32699268)
- [the compound co-treated with Ozone] results in increased expression of RPL9 mRNA (PMID 32699268)
- [the compound co-treated with Ozone] results in decreased expression of RPS15A mRNA (PMID 32699268)
- [the compound co-treated with Ozone] results in decreased expression of RPS17 mRNA (PMID 32699268)
- [the compound co-treated with Ozone] results in increased expression of RPS2 mRNA (PMID 32699268)
- [the compound co-treated with Ozone] results in increased expression of RPS27L mRNA (PMID 32699268)
- [the compound co-treated with Ozone] affects the expression of RPS3 mRNA (PMID 32699268)
- [the compound co-treated with Ozone] results in increased oxidation of RPS6KA1 mRNA (PMID 32699268)
- [the compound co-treated with Ozone] results in increased oxidation of RPS6KA2 mRNA (PMID 32699268)
- [the compound co-treated with Ozone] results in decreased expression of RPS7 mRNA (PMID 32699268)
- [the compound co-treated with Ozone] results in decreased expression of RPTOR mRNA (PMID 32699268)
- [the compound co-treated with Ozone] results in increased expression of RPUSD4 mRNA (PMID 32699268)
- [the compound co-treated with Ozone] results in decreased expression of RRAGD mRNA (PMID 32699268)
- [the compound co-treated with Ozone] results in decreased expression of and results in increased oxidation of RRBP1 mRNA (PMID 32699268)
- [the compound co-treated with Ozone] results in increased oxidation of RSL1D1 mRNA (PMID 32699268)
- [the compound co-treated with Ozone] results in increased expression of RSRC1 mRNA (PMID 32699268)
- [the compound co-treated with Ozone] results in decreased expression of RSRC2 mRNA (PMID 32699268)
- [the compound co-treated with Ozone] results in decreased expression of RSRP1 mRNA (PMID 32699268)
- [the compound co-treated with Ozone] results in increased oxidation of RTEL1 mRNA (PMID 32699268)
- [the compound co-treated with Ozone] results in increased expression of RTTN mRNA (PMID 32699268)
- [the compound co-treated with Ozone] results in increased oxidation of RUFY1 mRNA (PMID 32699268)
- [the compound co-treated with Ozone] results in increased oxidation of RUFY2 mRNA (PMID 32699268)
- [the compound co-treated with Ozone] results in increased oxidation of RUSC1 mRNA (PMID 32699268)
- [the compound co-treated with Ozone] results in increased oxidation of RUVBL2 mRNA (PMID 32699268)
- [the compound co-treated with Ozone] results in decreased expression of RWDD1 mRNA (PMID 32699268)
- [the compound co-treated with Ozone] affects the expression of SACS mRNA (PMID 32699268)
- [the compound co-treated with Ozone] affects the expression of SAMHD1 mRNA (PMID 32699268)
- [the compound co-treated with Ozone] results in increased oxidation of SAP30BP mRNA (PMID 32699268)
- [the compound co-treated with Ozone] results in increased oxidation of SAR1B mRNA (PMID 32699268)
- [the compound co-treated with Ozone] results in decreased expression of SARM1 mRNA (PMID 32699268)

Compound: Volatile Organic Compounds (MeSH D055549)
